Necitumumab Action Pathway (SMP0126076, PW127653)

Organism: Homo sapiens
Category: Metabolite Pathway / Drug Action

Description:
Necitumumab is an intravenously administered recombinant monoclonal IgG1 antibody used to treat metastatic squamous non-small cell lung cancer. It is approved for use in combination with cisplatin and gemcitabine. It blocks other ligands of the EGFR from binding and activating numerous signalling cascades to promote cell growth, proliferation, and differentiation. The main cascades that are affected are the MAPK signalling cascade, which affects the synthesis of DNA for proliferation and differentiation and the PI3K/AKT1 signalling cascade which also affects proliferation but also controls apoptosis. MAPK is activated through the epidermal growth factor receptor on the cell membrane and goes on to phosphorylate and regulate the activities of several transcription factors affecting cellular growth and proliferation. The PI3K/AKT1 signalling cascade is apart of the PI3K/AKT1/mTOR pathway which is an intracellular signalling pathway that also helps regulate the cell cycle. This signalling cascade can affect the regulation and activity of transcription factors as well. In cancer, the PI3K/AKT1/mTOR is overactive reducing apoptosis and allowing excessive cellular proliferation.

Proteins:
Epidermal growth factor receptor (EGFR, P00533); Growth factor receptor-bound protein 2 (GRB2, P62993); Son of sevenless homolog 1 (SOS1, Q07889); GTPase KRas (KRAS, P01116); Serine/threonine-protein kinase B-raf (BRAF, P15056); Pro-epidermal growth factor (EGF, P01133)

Genes in the diagram:
MAP2K1, PIK3R1, AKT1

Compounds and other labels in the diagram:
Apoptosis; Phosphate; Translocates

References:
PMID 15757893, PMID 20197484, PMID 26729188, PMID 25701169, PMID 29126136, PMID 11508278, PMID 1851997, PMID 14702039, PMID 9103388, PMID 11161793, PMID 3138233, PMID 1322798, PMID 10051406